Pathway figure: (Figure created using BioRender
Paper: The role of notch signaling pathway in cancer: mechanistic insights, therapeutic potential, and clinical progress. Haokun Zhang, et al. Front Immunol. 2025;16(NA). PMC12235416, F1
Candidate Homo sapiens genes, from OCR of the figure and alias matching: ADAM17, ADAM10, MAML1

Caption: (Figure created using BioRender.com). NICD Notch intracellular domain, ADAM a disintegrin and metalloprotease, MAML mastermind-like. The Notch signaling pathway is where Notch precursors are formed in the endoplasmic reticulum after transcription and translation, translocated to the Golgi for S1 cleavage. The extracellular structural domains of the Notch receptor and ligand are then ubiquitinated by the ligand and initiate endocytosis for S2 cleavage. The Notch receptor then undergoes S3 cleavage by γ-secretase, a process that leads to the release of soluble NICD from Notch. Subsequently, NICD is degraded in the cytoplasm or translocated to the nucleus where it binds to the DNA-binding protein RBP-Jκ, which recruits Mastermind-like transcriptional co-activator 1 (MAML1) to form a multiprotein-DNA complex. This complex initiates Notch target genes
